Organism: Escherichia coli K-12 MG1655
EC: 2.4.1.352
General function: Involved in catalytic activity
Specific function: Sucrose + phosphate = D-fructose + alpha-D- glucose 1-phosphate

Reactions
Sucrose + Phosphate <=> D-Fructose + Glucose 1-phosphate
UDP-Glucose + D-Fructose <=> Sucrose + Phosphate
D-Fructose + Alpha-D-glucose 1-phosphate <=> Phosphate + Sucrose

Metabolites
D-Fructose; Glucose 1-phosphate; Inorganic phosphate; Phosphate; Sucrose; UDP-Glucose

Gene Ontology
Function: binding; catalytic activity; cation binding; ion binding; phosphorylase activity; sucrose phosphorylase activity; transferase activity; transferase activity, transferring glycosyl groups; transferase activity, transferring hexosyl groups
Process: carbohydrate metabolic process; disaccharide metabolic process; metabolic process; oligosaccharide metabolic process; primary metabolic process; sucrose metabolic process

References
PMID 9097039, PMID 9278503, PMID 16738553

Protein: Putative sucrose phosphorylase (ycjM, b1309, UniProt P76041); also called Sucrose glucosyltransferase